Regulon: RpmE regulon
Organism: Escherichia coli K-12 MG1655
Source: RegulonDB 14.5
Regulator type: regulator
Targets: 1 genes (0 activated, 1 repressed, 0 both)

Regulated transcription units and genes:
- rpmE: rpmE, 50S ribosomal subunit protein L31
    repressor; strong evidence (gene expression analysis; site mutation). PMID 32209634, 32448158
